Organism: Rhizobium johnstonii (strain DSM 114642 / LMG 32736 / 3841) (Rhizobium leguminosarum bv. viciae)

Sub-pathway: D-glyceraldehyde 3-phosphate and acetaldehyde from 2-deoxy-alpha-D-ribose 1-phosphate
Step 1 of 2: Phosphopentomutase, gene deoB (RL0207), UniProt Q1MMV6, EC 5.4.2.7
  2-deoxy-alpha-D-ribose 1-phosphate = 2-deoxy-D-ribose 5-phosphate [RHEA:27658]
  alpha-D-ribose 1-phosphate = D-ribose 5-phosphate [RHEA:18793]
  Cofactors: Mn(2+)
  Location: Cytoplasm
  Function: Isomerase that catalyzes the conversion of deoxy-ribose 1-phosphate (dRib-1-P) and ribose 1-phosphate (Rib-1-P) to deoxy-ribose 5-phosphate (dRib-5-P) and ribose 5-phosphate (Rib-5-P), respectively.
  Evidence for the pathway: by sequence model

Pathway: 2-deoxy-D-ribose 1-phosphate degradation (carbohydrate degradation) in Rhizobium johnstonii (strain DSM 114642 / LMG 32736 / 3841) (Rhizobium leguminosarum bv. viciae).
